MNXR178364: RXN0-1139.c

Reaction: diphosphate + ACEF-LIPOATE + AMP = (R)-lipoate + ATP + E2P-MONOMER
Not balanced or not checked.
Compounds:
- diphosphate (MNXM11; chebi:33019), HO7P2, charge -3, SMILES [H]OP(=O)([O-])OP(=O)([O-])[O-]
- ACEF-LIPOATE (MNXM490956; seedM:cpd28683)
- AMP (MNXM728294; chebi:456215), C10H12N5O7P, charge -2, SMILES NC1=NC=NC2=C1N=CN2[C@@H]1O[C@H](COP(=O)([O-])[O-])[C@@H](O)[C@H]1O
- (R)-lipoate (MNXM1371179; chebi:83088), C8H13O2S2, charge -1, SMILES O=C([O-])CCCC[C@@H]1CCSS1
- ATP (MNXM3; chebi:30616), C10H12N5O13P3, charge -4, SMILES NC1=NC=NC2=C1N=CN2[C@@H]1O[C@H](COP(=O)([O-])OP(=O)([O-])OP(=O)([O-])[O-])[C@@H](O)[C@H]1O
- E2P-MONOMER (MNXM511654; seedM:cpd29215)

The same reaction in each source database:
- ModelSEED rxn28556 (RXN0-1139.c): ATP + (R)-Lipoic acid + E2P-MONOMER = PPi + AMP + ACEF-LIPOATE
